MNXR170727: 1H-pyrrole-2-carbonyl-[peptidyl-carrier protein] brominase

Reaction: (1H-pyrrole-2-carbonyl)-[peptidyl-carrier protein] (MNXM1090835) + 3 FADH2 (MNXM1105762) + 3 O2 (MNXM735438) + 3 bromide (MNXM740736) = (3,4,5-tribromo-1H-pyrrole-2-carbonyl)-[peptidyl-carrier protein] (MNXM1090914) + 3 FAD (MNXM1364149) + 6 H2O (WATER)
Not balanced or not checked.
Compounds:
- (1H-pyrrole-2-carbonyl)-[peptidyl-carrier protein] (MNXM1090835; rheaG:14110)
- FADH2 (MNXM1105762; chebi:58307), C27H33N9O15P2, charge -2, SMILES CC1=CC2=C(C=C1C)N(C[C@H](O)[C@H](O)[C@H](O)COP(=O)([O-])OP(=O)([O-])OC[C@H]1O[C@@H](N3C=NC4=C3N=CN=C4N)[C@H](O)[C@@H]1O)C1=C(N2)C(=O)NC(=O)N1
- O2 (MNXM735438; chebi:15379), O2, charge 0, SMILES O=O
- bromide (MNXM740736; chebi:15858), Br, charge -1, SMILES [Br-]
- (3,4,5-tribromo-1H-pyrrole-2-carbonyl)-[peptidyl-carrier protein] (MNXM1090914; rheaG:14550)
- FAD (MNXM1364149; chebi:57692), C27H33N9O15P2, charge 0, SMILES CC1=CC2=C(C=C1C)N(C[C@H](O)[C@H](O)[C@H](O)COP(=O)(O)OP(=O)(O)OC[C@H]1O[C@@H](N3C=NC4=C3N=CN=C4N)[C@H](O)[C@@H]1O)C1=NC(=O)NC(=O)C1=N2
- H2O (WATER; mnx:WATER), H2O, charge 0, SMILES [H]O[H]
EC numbers: 1.14.19.57 (1H-pyrrole-2-carbonyl-[peptidyl-carrier protein] brominase)

The same reaction in each source database:
- Rhea 56468: (1H-pyrrole-2-carbonyl)-[peptidyl-carrier protein] + 3 bromide + 3 FADH2 + 3 O2 = (3,4,5-tribromo-1H-pyrrole-2-carbonyl)-[peptidyl-carrier protein] + 3 FAD + 6 H2O
